MNXR164834: reaction in the MetaNetX namespace

Reaction: (6E,11E,13S,15R,16R)-3-acetyl-5,13,15,16-tetrahydroxy-11-(2-methoxy-2-oxoethylidene)-8,8-dimethyl-9-oxoheptadec-2,6-dienoyl-[BryB polyketide synthase] + H2O = (6E,11E,13S,15R,16R)-3-acetyl-3,5,13,15,16-pentahydroxy-11-(2-methoxy-2-oxoethylidene)-8,8-dimethyl-9-oxoheptadec-6-enoyl-[BryB polyketide synthase]
Mass and charge balanced.
Compounds:
- (6E,11E,13S,15R,16R)-3-acetyl-5,13,15,16-tetrahydroxy-11-(2-methoxy-2-oxoethylidene)-8,8-dimethyl-9-oxoheptadec-2,6-dienoyl-[BryB polyketide synthase] (MNXM743747; metacycM:3-Ac-Heptadec-2-dienoyl-BryB-PKS), C38H58N3O18PS*2, charge -2, SMILES [*]N[C@@H](COP(=O)([O-])OCC(C)(C)[C@@H](O)C(=O)NCCC(=O)NCCSC(=O)/C=C(\CC(=O)[O-])C[C@H](O)/C=C/C(C)(C)C(=O)C/C(=C/C(=O)OC)C[C@H](O)C[C@@H](O)[C@@H](C)O)C([*])=O
- H2O (WATER; mnx:WATER), H2O, charge 0, SMILES [H]O[H]
- (6E,11E,13S,15R,16R)-3-acetyl-3,5,13,15,16-pentahydroxy-11-(2-methoxy-2-oxoethylidene)-8,8-dimethyl-9-oxoheptadec-6-enoyl-[BryB polyketide synthase] (MNXM743748; metacycM:3-Ac-Heptadecenoyl-BryB-PKS), C38H60N3O19PS*2, charge -2, SMILES [*]N[C@@H](COP(=O)([O-])OCC(C)(C)[C@@H](O)C(=O)NCCC(=O)NCCSC(=O)CC(O)(CC(=O)[O-])C[C@H](O)/C=C/C(C)(C)C(=O)C/C(=C/C(=O)OC)C[C@H](O)C[C@@H](O)[C@@H](C)O)C([*])=O
EC numbers: 4.2.1.ca

The same reaction in each source database:
- MetaCyc RXN-20470: (6E,11E,13S,15R,16R)-3-acetyl-3,5,13,15,16-pentahydroxy-11-(2-methoxy-2-oxoethylidene)-8,8-dimethyl-9-oxoheptadec-6-enoyl-[BryB polyketide synthase] => (6E,11E,13S,15R,16R)-3-acetyl-5,13,15,16-tetrahydroxy-11-(2-methoxy-2-oxoethylidene)-8,8-dimethyl-9-oxoheptadec-2,6-dienoyl-[BryB polyketide synthase] + H2O
